Activation, 5-HT2A (Serotonin 2A)
Key event 1336, AOP-Wiki

Level of organisation: Molecular
Upstream events: Decreased, extracellular serotonin; Increased, extracellular serotonin
Downstream events: Activate, PLC (Phospholipase C)

Part of:
- Network of SSRIs (selective serotonin reuptake inhibitors) (AOP 214, as key event)
- SSRI (Selective serotonin reuptake inhibitor) to hypertension (AOP 226, as key event)